CycB-Cdc2 (CyclinB-Cdc2 (CDK1)- M-phase-promoting factor (MPF))
Signalling relations curated in SPIKE. Organism: Homo sapiens.

Complex with members: CDK1, CycB
Upstream: CDKN1A inhibits (-) CycB-Cdc2 by physical interaction, acting on CDK1 [Castedo 2004, PMID 15077146]
Upstream: GADD45A inhibits (-) CycB-Cdc2 by physical interaction, acting on CDK1 [Vairapandi 2002, PMID 12124778]
Upstream: CCNF activates (+) CycB-Cdc2 by physical interaction, acting on Cyclin B [cytosol] [Kong 2000, PMID 10716937]
Upstream: WEE1 inhibits (-) CycB-Cdc2 by phosphorylation, acting on Cyclin B [cytosol] [Heald 1993, PMID 8348613]
Upstream: CDC25B activates (+) CycB-Cdc2 by dephosphorylation, acting on CDK1 [Nishijima 1997, PMID 9281587]
Upstream: CDC25C activates (+) CycB-Cdc2 by dephosphorylation
Upstream: PKMYT1 inhibits (-) CycB-Cdc2 by phosphorylation, acting on CDK1 [Liu 1997, PMID 9001210]
Upstream: CDC25A activates (+) CycB-Cdc2 by dephosphorylation, acting on CDK1 [Lindqvist 2009, PMID 19364923] [Timofeev 2010, PMID 20360007]
Upstream: CKS1B activates (+) CycB-Cdc2 by physical interaction, acting on CDK1 [Muller 2010, PMID 20015071]
Downstream: CycB-Cdc2 regulates (effect not stated) BARD1 by phosphorylation [Hayami 2005, PMID 15665273]
Downstream: CycB-Cdc2 activates (+) BRCA1 by phosphorylation [Johnson 2009, PMID 19683496]
Downstream: CycB-Cdc2 activates (+) CDC25A by phosphorylation [Gutierrez 2006, PMID 16647857]
Downstream: CycB-Cdc2 inhibits (-) BRCA2 by phosphorylation [Esashi 2005, PMID 15800615]
Downstream: CycB-Cdc2 activates (+) H1 by phosphorylation, acting on H1-1 [Hill 2000, PMID 10995232]
Downstream: CycB-Cdc2 inhibits (-) the regulation of SWI/SNF by H1 by phosphorylation, acting on H1-1 [Hill 2000, PMID 10995232]
Downstream: CycB-Cdc2 inhibits (-) RFC by phosphorylation, acting on RFC1 [Munshi 2003, PMID 12947101]
Downstream: CycB-Cdc2 inhibits (-) PRC1 by phosphorylation [Glotzer 2005, PMID 15774750]
Downstream: CycB-Cdc2 activates (+) APC/C-CDC20 by phosphorylation, acting on CDC20 [Castro 2005, PMID 15678131]
Downstream: CycB-Cdc2 inhibits (-) APC/C-FZR1 by phosphorylation, acting on CDC23 [Castro 2005, PMID 15678131]
Downstream: CycB-Cdc2 inhibits (-) ELAVL1 by phosphorylation [Kim 2008, PMID 18593881]
Downstream: CycB-Cdc2 activates (+) DNM1L by phosphorylation [Santel 2008, PMID 18465792]
Downstream: CycB-Cdc2 activates (+) BORA by phosphorylation [Lindqvist 2009, PMID 19364923]
Downstream: CycB-Cdc2 inhibits (-) WEE1 by phosphorylation [Watanabe 2004, PMID 15070733]
Downstream: CycB-Cdc2 activates (+) CDC25C by phosphorylation [Hoffmann 1993, PMID 8428594]
Downstream: CycB-Cdc2 activates (+) CDC25B by phosphorylation [Bouch? 2008, PMID 18237113]
Downstream: CycB-Cdc2 inhibits (-) Lamins by phosphorylation, acting on LMNA [Haas 1993, PMID 7925482] [Buendia 2001, PMID 11766879]
Downstream: CycB-Cdc2 activates (+) ECT2 by phosphorylation [Schmidt 2007, PMID 17332740]
Downstream: CycB-Cdc2 regulates (effect not stated) TP53BP1 by phosphorylation [Linding 2007, PMID 17570479] [van Vugt 2010, PMID 20126263]
Downstream: CycB-Cdc2 inhibits (-) FLNA by phosphorylation [Cukier 2007, PMID 17408621]